MNXR160801: Phosphatidylinositol-4-phosphate 5-phosphatase (20:5(5Z,8Z,11Z,14Z,17Z)/20:5(5Z,8Z,11Z,14Z,17Z))

Reaction: 1-Phosphatidyl-1D-myo-inositol 4,5-bisphosphate(20:5(5Z,8Z,11Z,14Z,17Z)/20:5(5Z,8Z,11Z,14Z,17Z)) + H2O = 1-Phosphatidyl-1D-myo-inositol 4-phosphate(20:5(5Z,8Z,11Z,14Z,17Z)/20:5(5Z,8Z,11Z,14Z,17Z)) + phosphate
Not balanced or not checked.
Compounds:
- 1-Phosphatidyl-1D-myo-inositol 4,5-bisphosphate(20:5(5Z,8Z,11Z,14Z,17Z)/20:5(5Z,8Z,11Z,14Z,17Z)) (MNXM1093658; biggM:pail45p205n3)
- H2O (WATER; mnx:WATER), H2O, charge 0, SMILES [H]O[H]
- 1-Phosphatidyl-1D-myo-inositol 4-phosphate(20:5(5Z,8Z,11Z,14Z,17Z)/20:5(5Z,8Z,11Z,14Z,17Z)) (MNXM1093676; biggM:pail4p205n3)
- phosphate (MNXM9; chebi:43474), HO4P, charge -2, SMILES [H]OP(=O)([O-])[O-]

The same reaction in each source database:
- BiGG PIP5P_EPA_EPA_c (Phosphatidylinositol-4-phosphate 5-phosphatase (20:5(5Z,8Z,11Z,14Z,17Z)/20:5(5Z,8Z,11Z,14Z,17Z))): Phosphate + 1-Phosphatidyl-1D-myo-inositol 4-phosphate(20:5(5Z,8Z,11Z,14Z,17Z)/20:5(5Z,8Z,11Z,14Z,17Z)) = H2O H2O + 1-Phosphatidyl-1D-myo-inositol 4,5-bisphosphate(20:5(5Z,8Z,11Z,14Z,17Z)/20:5(5Z,8Z,11Z,14Z,17Z))
